Candidate Homo sapiens genes, from OCR of the figure and alias matching: DROSHA, DGCR8, FUS, DDX5, DDX17
Candidate Mus musculus genes, from OCR of the figure and alias matching: Drosha, Dgcr8, Fus, Ddx5, Ddx17

Caption: Mechanism of miRNA expression and/or function perturbation. (1) Epigenetic changes (DNA methylation and histones modifications); Transcription factor or regulatory gene alteration. (2) Genomic changes (deletions, amplifications, translocation, SNPs, mutations). (3) Functional or expressional biogenesis pathway alterations (Drosha down-regulation; XPO5 mutation; DISC assembly defects). (4) Alteration of target mRNAs 3′UTR.
Paper: miRNA-mediated deregulation in leukemia. Carmela Dell’Aversana, et al. Front Genet. 2012;3:252. PMC3555518, F1
Pathway figure: Mechanism of miRNA expression and/or function perturbation
